Organism: Bos taurus
Type: enzyme
EC: 1.1.1.101
General function: Lipid transport and metabolism
Specific function: Putative oxidoreductase.

Associated metabolites
NADP; NAD

Protein: Dehydrogenase/reductase SDR family member 7B (gene DHRS7B, UniProt Q3T0R4, BMDBP01011)